SEED subsystem: Muconate lactonizing enzyme family

Functional roles, each with the reactions it catalyses.

Muconate cycloisomerase (EC 5.5.1.1)
  rxn02782: Muconolactone <=> H+ + cis,cis-Muconate
O-succinylbenzoate synthase (EC 4.2.1.113)
  rxn02832: SHCHC => H2O + Succinylbenzoate

Class: Miscellaneous